MNXR207059: reaction in the MetaNetX namespace

Reaction: PMF (MNXM01) [side 1] + Tyrosyl-Tryptophanyl-Phenylalanine (MNXM1560796) [side 1] = PMF (MNXM01) [side 2] + Tyrosyl-Tryptophanyl-Phenylalanine (MNXM1560796) [side 2]
Mass and charge balanced. Transport between compartments.
Compounds:
- PMF (MNXM01; mnx:PMF), H, charge 1, SMILES [H+]
- Tyrosyl-Tryptophanyl-Phenylalanine (MNXM1560796; vmhM:tyrtrpphe), C29H30N4O5, charge 0, SMILES NC(CC1=CC=C(O)C=C1)C(O)=NC(CC1=CNC2=CC=CC=C12)C(O)=NC(CC1=CC=CC=C1)C(=O)O

The same reaction in each source database:
- VMH TYRTRPPHEt: h [extracellular] + Tyrosyl-Tryptophanyl-Phenylalanine [extracellular] => h [cytosol] + Tyrosyl-Tryptophanyl-Phenylalanine [cytosol]
